10,11-dihydro-5H-dibenzo(a,d)cycloheptene
Rattus norvegicus, Comparative Toxicogenomics Database, MeSH C515697

Interactions in context:
- 10,11-dihydro-5H-dibenzo(a,d)cycloheptene analog inhibits the reaction [Metribolone binds to AR protein] (PMID 3695475)
- 10,11-dihydro-5H-dibenzo(a,d)cycloheptene inhibits the reaction [Metribolone binds to AR protein] (PMID 3695475)
